7BS N1-adenosine RNA methyltransferases
Organism: Homo sapiens
Source: HGNC, mainclass

Members (2):
- TRMT61A, TRMT61B